Left side:
- 3-hydroxypentacecilide A: CHEBI:156411; formula C25H34O5, charge 0; SMILES C[C@@H]1Cc2c3c(cc(O)c2C(=O)O1)O[C@@]1(C)CC[C@H]2C(C)(C)[C@@H](O)CC[C@]2(C)[C@@H]1C3
- NADPH [NADPH(4−)]: CHEBI:57783; formula C21H26N7O17P3, charge -4; SMILES NC(=O)C1=CN([C@@H]2O[C@H](COP(=O)([O-])OP(=O)([O-])OC[C@H]3O[C@@H](n4cnc5c(N)ncnc54)[C@H](OP(=O)([O-])[O-])[C@@H]3O)[C@@H](O)[C@H]2O)C=CC1
- O2 [dioxygen]: CHEBI:15379; formula O2, charge 0; SMILES O=O
- H(+) [hydron]: CHEBI:15378; formula H, charge 1; SMILES [H+]
Right side:
- chrodrimanin F: CHEBI:156415; formula C25H34O6, charge 0; SMILES C[C@@H]1Cc2c3c(cc(O)c2C(=O)O1)O[C@@]1(C)[C@@H](O)C[C@H]2C(C)(C)[C@@H](O)CC[C@]2(C)[C@@H]1C3
- NADP(+) [NADP(3−)]: CHEBI:58349; formula C21H25N7O17P3, charge -3; SMILES NC(=O)c1ccc[n+]([C@@H]2O[C@H](COP(=O)([O-])OP(=O)([O-])OC[C@H]3O[C@@H](n4cnc5c(N)ncnc54)[C@H](OP(=O)([O-])[O-])[C@@H]3O)[C@@H](O)[C@H]2O)c1
- H2O [water]: CHEBI:15377; formula H2O, charge 0; SMILES O
Reaction SMILES (left to right): [H][C@@]12CC3=C4C[C@@H](C)OC(=O)C4=C(O)C=C3O[C@@]1(C)CC[C@@]1([H])C(C)(C)[C@@H](O)CC[C@]21C.NC(=O)C1=CN([C@@H]2O[C@H](COP(=O)([O-])OP(=O)([O-])OC[C@H]3O[C@@H](N4C=NC5=C4N=CN=C5N)[C@H](OP(=O)([O-])[O-])[C@@H]3O)[C@@H](O)[C@H]2O)C=CC1.O=O.[H+]>>[H][C@@]12CC3=C4C[C@@H](C)OC(=O)C4=C(O)C=C3O[C@@]1(C)[C@@H](O)C[C@@]1([H])C(C)(C)[C@@H](O)CC[C@]21C.NC(=O)C1=CC=C[N+]([C@@H]2O[C@H](COP(=O)([O-])OP(=O)([O-])OC[C@H]3O[C@@H](N4C=NC5=C4N=CN=C5N)[C@H](OP(=O)([O-])[O-])[C@@H]3O)[C@@H](O)[C@H]2O)=C1.[H]O[H]
Status: approved, chemically balanced.

Enzymes curated in Swiss-Prot (1 proteins, 1 organisms):
- Talaromyces verruculosus (Penicillium verruculosum): cdmJ, Cytochrome P450 monooxygenase cdmJ (A0A3G9GNK2; physiological direction left-to-right; experimental; PMID:30417647)

Literature: PMID:30417647

These participants make up RHEA:65268: 3-hydroxypentacecilide A + NADPH + O2 + H(+) = chrodrimanin F + NADP(+) + H2O
